Sontag2017 - Dynamic model of immune responses to antigen presentation by tumor or pathogen (BioModels BIOMD0000001030)

Organism: Vertebrata
Publication: PMID 28131824
Annotated as: GO:0002507, GO:0019882, GO:0006955

This model of the immune system response to antigen presentation is based on the publication: Eduardo D.Sontag (2017) 'A Dynamic Model of Immune Responses to Antigen Presentation Predicts Different Regions of Tumor or Pathogen Elimination', Cell Systems, 4(2) DOI: 10.1016/j.cels.2016.12.003
Comment: This model is based on the "toy model" as described by Equations 1A-1C from the manuscript and the system represented by Equation 2, which exhibits a type of incoherent feedforward loop (IFFL).
Abstract: The immune system must discriminate between agents of disease and an organism’s healthy cells. While the identification of an antigen as self/non-self is critically important, the dynamic features of antigen presentation may also determine the immune system’s response. Here, we use a simple mathematical model of immune activation to explore the idea of antigen discrimination through dynamics. We propose that antigen presentation is coupled to two nodes, one regulatory and one effecting the immune response, through an incoherent feedforward loop and repressive feedback. This circuit would allow the immune system to effectively estimate the increase of antigens with respect to time, a key determinant of immune reactivity in vivo. Our model makes the prediction that tumors growing at specific rates evade the immune system despite the continuous presence of antigens indicating disease, a phenomenon closely related to clinically observed “two-zone tolerance.” Finally, we discuss a plausible biological instantiation of our circuit using combinations of regulatory and effector T cells.

Compartments: Whole_organism (size 1) NCIT:C13413

Species
- Antigen-expressing_cells: symbol Antigen_expressing_cells; initial 1; fixed; CL:0001063; CHEBI:59132
- Regulatory_cells: initial 1; CL:0000815
- Effector_cells: initial 1; CL:0000911

Reactions
1. pathogen/tumor_production: (nothing) => Antigen-expressing_cells
   rate = Whole_organism * Rate_Law_for_u_production(lambda, Antigen_expressing_cells)
2. pathogen/tumor_consumption: Antigen-expressing_cells => (nothing)
   modifier: Effector_cells
   rate = Whole_organism * Rate_Law_for_u_consumption(kappa, Effector_cells, Antigen_expressing_cells)
3. regulatory_production: (nothing) => Regulatory_cells
   modifier: Antigen-expressing_cells (raises the rate)
   rate = Whole_organism * Rate_Law_for_x_production(beta, Antigen_expressing_cells)
4. regulatory_consumption: Regulatory_cells => (nothing)
   rate = Whole_organism * delta_x * Regulatory_cells
5. effector_production: (nothing) => Effector_cells
   modifiers: Antigen-expressing_cells (raises the rate), Regulatory_cells
   rate = Whole_organism * Rate_Law_for_y_production(mu, Antigen_expressing_cells, Regulatory_cells)
6. effector_consumption: Effector_cells => (nothing)
   rate = Whole_organism * detla_y * Effector_cells

Rules and equations
- Antigen_expressing_cells = {time - 99 if time >= 100; otherwise 1}

Functions
- Rate_Law_for_u_production(lambda, u) = lambda * u
- Rate_Law_for_u_consumption(kappa, y, u) = kappa * y * u
- Rate_Law_for_x_production(beta, u) = beta * u
- Rate_Law_for_y_production(mu, u, x) = mu * u / x

Parameters
lambda = 0; kappa = 0; delta_x = 1; beta = 1; mu = 1; detla_y = 1